Structures and metabolic pathways of ginsenoside Rb1, Re, Rg1, and Rg3 by human intestinal microflora (→, main pathway by intestinal microflora; , minor pathway by intestinal microflora; ⇒, chemical transformation by steaming)
Ginsenosides: Are Any of them Candidates for Drugs Acting on the Central Nervous System?. Seung‐Yeol Nah, et al. CNS Drug Rev. 2007 Winter;13(4):381-404. PMC6494168, F3

Structures and metabolic pathways of ginsenoside Rb1, Re, Rg1, and Rg3 by human intestinal microflora (→, main pathway by intestinal microflora; , minor pathway by intestinal microflora; ⇒, chemical transformation by steaming). Adapted from .
